OR1L6 (olfactory receptor, family 1, subfamily L, member 6)
Signalling relations curated in SPIKE. Organism: Homo sapiens.

- Member of: Olfactory receptors-F1 (family)